OptFlux repository model iAbaylyiV4: ethanol degradation I
Organism: Acinetobacter baylyi ADP1
2 reactions and 6 genes.
The model file names no subsystems; reactions are grouped by the subsystem or pathway that their identifiers have in BiGG, VMH, KEGG or MetaCyc, so a group may be only a fragment of its pathway.

- acetaldehyde + nadh ⇌ ethanol + nad in the cytosol. ethanol dehydroganase, encoded by dkgB [ACIAD3616] or ACIAD_RS13220 [ACIAD2929] or mdh [ACIAD2015] or adhP [ACIAD3339] or ACIAD_RS08970 [ACIAD1950].
- acetaldehyde + nad + coenzyme a ⇌ nadh + acetyl-coa in the cytosol. acetaldehyde dehydrogenase (acetylating), encoded by exaC [ACIAD2018].